A biochemical reaction

[Equation]
(S)-N-Methylcoclaurine + Oxygen + Reduced acceptor <=> 3'-Hydroxy-N-methyl-(S)-coclaurine + H2O + Acceptor

[Compounds]
- H2O (C00001, H2O)
- Oxygen (C00007, O2)
- Acceptor (C00028)
- Reduced acceptor (C00030)
- (S)-N-Methylcoclaurine (C05176, C18H21NO3)
- 3'-Hydroxy-N-methyl-(S)-coclaurine (C05202, C18H21NO4)

[Substrate-product pairs]
- (S)-N-Methylcoclaurine / 3'-Hydroxy-N-methyl-(S)-coclaurine (RC00046)

Name of this reaction: monophenol,L-dopa:oxygen oxidoreductase
KEGG reaction R04693

[Enzymes]
- tyrosinase (EC 1.14.18.1)

[Orthologs]
- tyrosinase (TYR, K00505): human TYR

[Comment]
- Ref:1. Meth Enzymol 1987; 142: 165-169
